Cellular energy production
Skeletal muscle mitochondrial health and spinal cord injury. Laura C O’Brien, et al. World J Orthop. 2016 Oct 18;7(10):628-637. PMC5065669, F1

Cellular energy production. In skeletal muscle, glucose enters the cell through glucose transporter type 1 or 4 (GLUT1 or GLUT4, respectively). Glucose is converted to pyruvate in the glycolysis pathway. Pyruvate is transported across the outer and inner mitochondrial membranes (OMM and IMM, respectively) and into the mitochondrial matrix where it is converted into acetyl-coA. Fatty acids undergo β-oxidation in the mitochondria, creating acetyl-coA and NADH. Acetyl-coA is utilized by the Kreb’s cycle, creating NADH and succinate which enter the electron transport chain (ETC) at complex I and II, respectively. The movement of electrons through the ETC is coupled to the production of ATP in a process called OXPHOS. IMS: Intermembrane space; OXPHOS: Oxidative phosphorylation.

Automatic matches of the figure's words to Homo sapiens gene names (unchecked): SLC2A4
